Pathway: tRNA modification
Organism: Pasteurella multocida (strain Pm70)

Class: tRNA modification

Member: tRNA-cytidine(32) 2-sulfurtransferase, gene ttcA (PM0606), UniProt Q9CN39, EC 2.8.1.-
  cytidine(32) in tRNA + S-sulfanyl-L-cysteinyl-[cysteine desulfurase] + AH2 + ATP => 2-thiocytidine(32) in tRNA + L-cysteinyl-[cysteine desulfurase] + A + AMP + diphosphate + H(+) [RHEA:57048]
  Cofactors: Mg(2+), [4Fe-4S] cluster
  Location: Cytoplasm
  Evidence for the pathway: by sequence model
